ZC3HC1: innate immunity interactions
Curated in InnateDB. Organism: Homo sapiens.

- SKP1 interacts with ZC3HC1 (physical association). two hybrid, PMID 16009132; pull down, PMID 16009132; coimmunoprecipitation, epithelial cell, cervical cancer cell line, PMID 16009132; affinity chromatography technology, PMID 17389604; affinity chromatography technology, PMID 16009132; affinity chromatography technology, PMID 22205987
- ZC3HC1 interacts with CUL1 (physical association). pull down, PMID 16009132; affinity chromatography technology, PMID 16009132; affinity chromatography technology, PMID 17389604